Organism: Histophilus somni (strain 2336) (Haemophilus somnus)

Sub-pathway: S-adenosyl-L-methionine from L-methionine
Step 1 of 1: S-adenosylmethionine synthase, gene metK (HSM_0387), UniProt B0UWT3, EC 2.5.1.6
  L-methionine + ATP + H2O = S-adenosyl-L-methionine + phosphate + diphosphate [RHEA:21080]
  Cofactors: Mg(2+), K(+)
  Location: Cytoplasm
  Evidence for the pathway: by sequence model

Pathway: S-adenosyl-L-methionine biosynthesis (amino-acid biosynthesis) in Histophilus somni (strain 2336) (Haemophilus somnus).
